Relations of Homo sapiens DHX30 in Comparative Toxicogenomics Database, through Pathway Commons
Pathway Commons computed the links between genes from records about chemicals. Many just mean that two genes share a chemical or a treatment in the cited papers.

DHX30 has its expression controlled by NOG [PMID 27188386].
DHX30 has its state changed by ADIPOQ [PMID 19081562, 29389661]; AKR1C3 [PMID 19010312, 20036328, 29389661]; BMP15 [PMID 22366471, 29389661]; BMP2 [PMID 23313114, 29389661]; CGA [PMID 19501113, 20378682, 22451503, 29389661]; CGB3 [PMID 8263139, 18191855, 19368227, 20130263, 22429990, 22461451 and 2 more]; CGB5 [PMID 8263139, 18191855, 19368227, 20130263, 22429990, 22461451 and 2 more]; CGB8 [PMID 8263139, 18191855, 19368227, 20130263, 22429990, 22461451 and 2 more]; COMT [PMID 15288375, 29389661]; CYP19A1 [PMID 9435150, 16024248, 16030167, 16054388, 16569475, 21259292 and 4 more]; CYP1A1 [PMID 29389661, 31374317]; CYP2C19 [PMID 9714305, 29389661]; ESR1 [PMID 16061840, 29389661]; ESRRA [PMID 20351196, 29389661]; FGF8 [PMID 29389661]; FGF9 [PMID 22798350, 29389661]; FSHB [PMID 8263139, 17028438, 18535249, 19081562, 19501113, 22067323 and 12 more]; GDF9 [PMID 22366471, 29389661]; HSD17B1 [PMID 16054388, 18855374, 29389661]; HSD17B12 [PMID 16166196, 17280614, 17641292, 29389661]; HSD17B2 [PMID 16054388, 29389661]; HSD17B4 [PMID 16054388, 29389661]; HSD17B7 [PMID 16054388, 29389661]; IGF1 [PMID 17656051, 19081562, 21239528, 21315524, 22798350, 23152920 and 2 more]; IGF2 [PMID 24055520, 29389661].
DHX30 has its state changed by LHB [PMID 8263139, 19394185, 23433069, 29389661]; NAMPT [PMID 23315983, 29389661]; OGA; PRL [PMID 2943108, 12650681, 29389661]; SULT1E1 [PMID 29389661]; TGFB1 [PMID 18635743, 29389661]; TNF [PMID 16030167, 29389661].
DHX30 is affected by 17beta-estradiol [PMID 29389661]; 17beta-hydroxy-17-methylestra-4,9,11-trien-3-one [PMID 28751236]; 2-methylcholine [PMID 21179406]; 4,4'-sulfonyldiphenol [PMID 29389661]; N(alpha)-methyl-L-tryptophan [PMID 31054353]; Selenium [PMID 19244175]; acrolein [PMID 32699268, 32845096]; aflatoxin B1 [PMID 30157460]; alpha-pinene [PMID 32699268]; benzo[e]pyrene [PMID 30157460]; bisphenol A [PMID 28751236, 29389661, 37567409]; caffeine [PMID 35688186]; clozapine [PMID 34122009]; copper(II) sulfate [PMID 19549813]; cyclosporin A [PMID 25562108]; cyproterone acetate [PMID 28751236]; disodium selenite [PMID 18175754]; dorsomorphin [PMID 27188386]; entinostat [PMID 27188386]; enzyme inhibitor [PMID 23301498]; genistein [PMID 26865667]; ivermectin [PMID 32959892]; methapyrilene [PMID 30157460]; ozone [PMID 32699268, 32845096]; p-chloromercuribenzoic acid [PMID 26272509, 27188386].
DHX30 is affected by paracetamol [PMID 22230336, 25704631]; perfluorooctanoic acid [PMID 26879310]; ribonucleotide; sodium arsenite [PMID 34032870]; sunitinib [PMID 31533062]; tamoxifen [PMID 23665804]; trichostatin A [PMID 24935251, 26272509, 27188386, 28542535]; valproic acid [PMID 23179753, 26272509, 27188386, 29154799]; volatile organic compound [PMID 32699268].
DHX30 is in a complex with AR; ESR1.